One subsystem of iIS312_Epimastigote, a genome-scale metabolic model of Trypanosoma cruzi Dm28c: 5 reactions and 6 genes.

- D-Mannose 1-phosphate <-> D-Mannose 6-phosphate in the cytosol. Phosphomannomutase (EC 5.4.2.8), encoded by TCDM_06540.
- D-Mannose 6-phosphate <-> D-Fructose 6-phosphate in the cytosol. Mannose-6-phosphate isomerase (EC 5.3.1.8), encoded by TCDM_05062.
- ATP C10H12N5O13P3 + D-Fructose 6-phosphate -> ADP C10H12N5O10P2 + D Fructose 2 6 bisphosphate + H+ in the cytosol. 6 phosphofructo 2 kinase (EC 2.7.1.105), encoded by TCDM_00348 or TCDM_01740.
- D Fructose 2 6 bisphosphate + H2O -> D-Fructose 6-phosphate + Phosphate in the cytosol. Fructose 2 6 bisphosphate 2 phosphatase (EC 3.1.3.46), encoded by TCDM_01231.
- GTP + H+ + D-Mannose 1-phosphate -> GDP D mannose + Diphosphate in the cytosol. Mannose-1-phosphate guanylyltransferase, encoded by TCDM_10698.

Genes: TCDM_05062, TCDM_06540, TCDM_10698, TCDM_00348, TCDM_01740, TCDM_01231

Subsystem: *Fructose and mannose metabolism